Target: AHCTF1
Organism: Homo sapiens
Identifier: Q8WYP5
Protein name: Protein ELYS

Regulation collected from pathway and interaction resources:
1. ATM (Serine-protein kinase ATM) acts on AHCTF1 [SPIKE; PMID 17525332]
2. Binding partners, no direction known: NUP107 [HINT, Lit-BM-17, SPIKE; PMID 17235358, 24315095, 35679397, 24927568]; NUP133 [HINT, Lit-BM-17, SPIKE; PMID 17235358, 24315095, 24927568]; NUP160 [HINT, Lit-BM-17, SPIKE; PMID 17235358, 22955883, 24315095, 35679397, 24927568]; NUP37 [HINT, Lit-BM-17; PMID 24315095, 35679397]; NUP98 [HINT, Lit-BM-17; PMID 35679397, 24315095]

Intercellular roles and location: intracellular
NetPath pathways: Thymic stromal lymphopoietin (TSLP)